CFDP1: pathway-derived functional interactions
Reactome functional interaction network. Organism: Homo sapiens.

- CFDP1 is acted on by [expression control] TFAP2C.